Organism: Xanthomonas campestris pv. campestris (strain B100)

Sub-pathway: CoA from (R)-pantothenate
Step 1 of 5: Type III pantothenate kinase, gene coaX (xcc-b100_4123), UniProt B0RXV6, EC 2.7.1.33
  (R)-pantothenate + ATP = (R)-4'-phosphopantothenate + ADP + H(+) [RHEA:16373]
  Cofactors: NH4(+), K(+)
  Location: Cytoplasm
  Function: Catalyzes the phosphorylation of pantothenate (Pan), the first step in CoA biosynthesis.
  Evidence for the pathway: by sequence model
Step 4 of 5: Phosphopantetheine adenylyltransferase, gene coaD (xcc-b100_1781), UniProt B0RRP8, EC 2.7.7.3
  (R)-4'-phosphopantetheine + ATP + H(+) = 3'-dephospho-CoA + diphosphate [RHEA:19801]
  Cofactors: Mg(2+)
  Location: Cytoplasm
  Function: Reversibly transfers an adenylyl group from ATP to 4'-phosphopantetheine, yielding dephospho-CoA (dPCoA) and pyrophosphate.
  Evidence for the pathway: by sequence model

Pathway: coenzyme A biosynthesis (cofactor biosynthesis) in Xanthomonas campestris pv. campestris (strain B100).
